An enzyme

## Reaction
* acetyl-CoA + (S)-2,3,4,5-tetrahydropyridine-2,6-dicarboxylate + H2O = CoA + L-2-acetamido-6-oxoheptanedioate

## Reactions in KEGG
* 2,3,4,5-Tetrahydrodipicolinate + Acetyl-CoA + H2O <=> N-Acetyl-L-2-amino-6-oxopimelate + CoA (R04364)

## Substrates
* acetyl-CoA; (S)-2,3,4,5-tetrahydropyridine-2,6-dicarboxylate; H2O

## Products
* CoA; L-2-acetamido-6-oxoheptanedioate

## Pathways
* Lysine biosynthesis (map00300)
* Metabolic pathways (map01100)
* Biosynthesis of secondary metabolites (map01110)

The enzyme described above: tetrahydrodipicolinate N-acetyltransferase
EC 2.3.1.89
Class: Transferases > Acyltransferases > Transferring groups other than aminoacyl groups
Systematic name: acetyl-CoA:(S)-2,3,4,5-tetrahydropyridine-2,6-dicarboxylate N2-acetyltransferase
Also called: tetrahydrodipicolinate acetylase; tetrahydrodipicolinate:acetyl-CoA acetyltransferase; acetyl-CoA:L-2,3,4,5-tetrahydrodipicolinate N2-acetyltransferase; acetyl-CoA:(S)-2,3,4,5-tetrahydropyridine-2,6-dicarboxylate 2-N-acetyltransferase

## Orthologs
* tetrahydrodipicolinate N-acetyltransferase (dapH, dapD, K05822)

## History
* EC 2.3.1.89 created 1986

## References
* Chatterjee SP and White PJ. Activities and regulation of the enzymes of lysine biosynthesis in a lysine-excreting strain of Bacillus megaterium. J Gen Microbiol 128:1073-1081 (1982)
